Bone metastasis physiopathology: implication of cancer cell-microenvironment interactions and therapeutic targets
Skeletal Metastases of Unknown Primary: Biological Landscape and Clinical Overview. Antonella Argentiero, et al. Cancers (Basel). 2019 Sep;11(9):1270. PMC6770264, F1

Bone metastasis physiopathology: implication of cancer cell-microenvironment interactions and therapeutic targets. HIF, hypoxia-inducible factors; RUNXs, Runt-related transcription factors; MMPs, matrix metallopeptidases; CXCR-4, chemokine receptor 4; CXCL-12, chemokine ligand 12; JAMs, junctional adhesion molecules; VEGF, vascular endothelial growth factor; HGF, hepatocyte growth factor; BFGF, basic fibroblast growth factor; IL, interleukins; PTHrP, parathyroid hormone-related protein; MCFs, macrophage chemotactic factors; MIP-1, macrophage inflammatory proteins 1-alpha; BMP-4, bone morphogenetic protein 4; TGF-β, transforming growth factor beta; BFGF, basic fibroblast growth factor; BRPs, bone resorptive proteins; WNT, wingless-related integration site; DKK-1, Dickkopf WNT signaling pathway inhibitor 1; RANK, receptor activator of nuclear factor-kappaB; RANKL, receptor activator of nuclear factor-kappaB ligand; OPG, osteoprotegerin; TRAP-5, tartrate resistant acid phosphatase 5; mTOR, mammalian target of rapamycin.

Possible Homo sapiens genes, matched automatically to the figure's text: CXCR4, BMP4, CXCL12, CD4
